# fyn-related kinase
KEGG ortholog K08892
Symbol: FRK, PTK5
EC: 2.7.10.2

Pathways:
- MAPK signaling pathway - fly (map04013)

Functional classification:
- KEGG Orthology (KO) > Brite Hierarchies > Protein families: metabolism > Protein kinases
- Enzymes > 2. Transferases > 2.7  Transferring phosphorus-containing groups > 2.7.10  Protein-tyrosine kinases > 2.7.10.2  non-specific protein-tyrosine kinase
- Protein kinases > Non-receptor tyrosine kinases > SRC family

Genes in model organisms:
- Homo sapiens (human): FRK
- Mus musculus (house mouse): Frk
- Drosophila melanogaster (fruit fly): Src42A
- Caenorhabditis elegans (nematode): src-2
- Rattus norvegicus (rat): Frk
- Danio rerio (zebrafish): si:ch73-340m8.2, frk

Cross-references:
- GO: 0004715

References:
- Cance WG et al. Rak, a novel nuclear tyrosine kinase expressed in epithelial cells. Cell Growth Differ 5:1347-55 (1994) PMID:7696183
